Causal activity model. Organism: Saccharomyces cerevisiae S288C.

1. 3-deoxy-7-phosphoheptulonate synthase activity, enabled by ARO3 [automatically integrated combinatorial: GO_REF:0000123]
   water + D-erythrose 4-phosphate(2-) + phosphonatoenolpyruvate => hydrogenphosphate + 7-phospho-2-dehydro-3-deoxy-D-arabino-heptonate [GO_REF:0000123]
   occurs in: cytosol [GO_REF:0000123]
   part of: chorismate biosynthetic process [GO_REF:0000123]
   provides input for step 3 (ARO1 3-dehydroquinate synthase activity) [automatically integrated combinatorial: GO_REF:0000123]

2. 3-deoxy-7-phosphoheptulonate synthase activity, enabled by ARO4 [automatically integrated combinatorial: GO_REF:0000123]
   phosphonatoenolpyruvate + D-erythrose 4-phosphate(2-) + water => 7-phospho-2-dehydro-3-deoxy-D-arabino-heptonate + hydrogenphosphate [GO_REF:0000123]
   occurs in: cytosol [GO_REF:0000123]
   part of: chorismate biosynthetic process [GO_REF:0000123]
   provides input for step 3 (ARO1 3-dehydroquinate synthase activity) [automatically integrated combinatorial: GO_REF:0000123]

3. 3-dehydroquinate synthase activity, enabled by ARO1 [automatically integrated combinatorial: GO_REF:0000123]
   7-phospho-2-dehydro-3-deoxy-D-arabino-heptonate => 3-dehydroquinate + hydrogenphosphate [GO_REF:0000123]
   occurs in: cytosol [GO_REF:0000123]
   part of: chorismate biosynthetic process [GO_REF:0000123]
   provides input for step 4 (ARO1 3-dehydroquinate dehydratase activity) [automatically integrated combinatorial: GO_REF:0000123]

4. 3-dehydroquinate dehydratase activity, enabled by ARO1 [automatically integrated combinatorial: GO_REF:0000123]
   3-dehydroquinate => water + 3-dehydroshikimate [GO_REF:0000123]
   occurs in: cytosol [GO_REF:0000123]
   part of: chorismate biosynthetic process [GO_REF:0000123]
   provides input for step 5 (ARO1 shikimate 3-dehydrogenase (NADP+) activity) [automatically integrated combinatorial: GO_REF:0000123]

5. shikimate 3-dehydrogenase (NADP+) activity, enabled by ARO1 [automatically integrated combinatorial: GO_REF:0000123]
   hydron + 3-dehydroshikimate + NADPH(4-) => shikimate + NADP(3-) [GO_REF:0000123]
   occurs in: cytosol [GO_REF:0000123]
   part of: chorismate biosynthetic process [GO_REF:0000123]
   provides input for step 6 (ARO1 shikimate kinase activity) [automatically integrated combinatorial: GO_REF:0000123]

6. shikimate kinase activity, enabled by ARO1 [automatically integrated combinatorial: GO_REF:0000123]
   ATP(4-) + shikimate => 3-phosphonatoshikimate(3-) + hydron + ADP(3-) [GO_REF:0000123]
   occurs in: cytosol [GO_REF:0000123]
   part of: chorismate biosynthetic process [GO_REF:0000123]
   provides input for step 7 (ARO1 3-phosphoshikimate 1-carboxyvinyltransferase activity) [automatically integrated combinatorial: GO_REF:0000123]

7. 3-phosphoshikimate 1-carboxyvinyltransferase activity, enabled by ARO1 [automatically integrated combinatorial: GO_REF:0000123]
   3-phosphonatoshikimate(3-) + phosphonatoenolpyruvate => hydrogenphosphate + 5-O-(1-carboxylatovinyl)-3-phosphonatoshikimate [GO_REF:0000123]
   occurs in: cytosol [GO_REF:0000123]
   part of: chorismate biosynthetic process [GO_REF:0000123]
   provides input for step 8 (ARO2 chorismate synthase activity) [automatically integrated combinatorial: GO_REF:0000123]

8. chorismate synthase activity, enabled by ARO2 [automatically integrated combinatorial: GO_REF:0000123]
   5-O-(1-carboxylatovinyl)-3-phosphonatoshikimate => chorismate(2-) + hydrogenphosphate [GO_REF:0000123]
   occurs in: cytosol [GO_REF:0000123]
   part of: chorismate biosynthetic process [GO_REF:0000123]

Gene products: ARO1, ARO2, ARO3, ARO4

Model: chorismate biosynthesis